Cd300ld3 (MGI:MGI:2687214)
Organism: Mus musculus
Type: Gene Ontology causal activity model

Annotated activities:
- Cd300ld3 acts causally upstream of or within positive regulation of protein ubiquitination [direct assay: PMID 21940676]
- Cd300ld3 acts causally upstream of or within positive regulation of toll-like receptor 9 signaling pathway [direct assay: PMID 21940676]
- Cd300ld3 has protein binding; input Tlr9 [physical interaction: PMID 21940676]
Other statements:
- Cd300ld3 (located in endosome (part of macrophage)) [direct assay: PMID 21940676]
- Cd300ld3 (located in lysosome (part of macrophage)) [direct assay: PMID 21940676]